IMP biosynthesis via de novo pathway in Corynebacterium diphtheriae (strain ATCC 700971 / NCTC 13129 / Biotype gravis)

Class: Purine metabolism

Sub-pathway: 5-amino-1-(5-phospho-D-ribosyl)imidazole-4-carboxamide from 5-amino-1-(5-phospho-D-ribosyl)imidazole-4-carboxylate
Step 1 of 2: Phosphoribosylaminoimidazole-succinocarboxamide synthase, gene purC (DIP1927), UniProt Q6NFG4, EC 6.3.2.6
  5-amino-1-(5-phospho-D-ribosyl)imidazole-4-carboxylate + L-aspartate + ATP = (2S)-2-[5-amino-1-(5-phospho-beta-D-ribosyl)imidazole-4-carboxamido]succinate + ADP + phosphate + 2 H(+) [RHEA:22628]
  Evidence for the pathway: by sequence model

Sub-pathway: 5-formamido-1-(5-phospho-D-ribosyl)imidazole-4-carboxamide from 5-amino-1-(5-phospho-D-ribosyl)imidazole-4-carboxamide (10-formyl THF route)
Step 1 of 1: Bifunctional purine biosynthesis protein PurH, gene purH (DIP0839), UniProt Q6NID8, EC 2.1.2.3, 3.5.4.10
  (6R)-10-formyltetrahydrofolate + 5-amino-1-(5-phospho-beta-D-ribosyl)imidazole-4-carboxamide = 5-formamido-1-(5-phospho-D-ribosyl)imidazole-4-carboxamide + (6S)-5,6,7,8-tetrahydrofolate [RHEA:22192]
  IMP + H2O = 5-formamido-1-(5-phospho-D-ribosyl)imidazole-4-carboxamide [RHEA:18445]
  Evidence for the pathway: by sequence model

Sub-pathway: IMP from 5-formamido-1-(5-phospho-D-ribosyl)imidazole-4-carboxamide
Step 1 of 1: Bifunctional purine biosynthesis protein PurH, gene purH (DIP0839), UniProt Q6NID8, EC 2.1.2.3, 3.5.4.10
  (6R)-10-formyltetrahydrofolate + 5-amino-1-(5-phospho-beta-D-ribosyl)imidazole-4-carboxamide = 5-formamido-1-(5-phospho-D-ribosyl)imidazole-4-carboxamide + (6S)-5,6,7,8-tetrahydrofolate [RHEA:22192]
  IMP + H2O = 5-formamido-1-(5-phospho-D-ribosyl)imidazole-4-carboxamide [RHEA:18445]
  Evidence for the pathway: by sequence model
